MNXR158219: Metabolism (Formation/Degradation) of HisPheArg

Reaction: L-histidine + L-arginine + L-phenylalanine = Histidyl-Phenylalanyl-Arginine + 2 H2O
Mass and charge balanced.

The same reaction in each source database:
- BiGG HISPHEARGr (Metabolism (Formation/Degradation) of HisPheArg): L-Arginine + L-Histidine + L-Phenylalanine = 2 H2O H2O + Histidyl-Phenylalanyl-Arginine
